One subsystem of Genome-scale metabolic model of Staphylococcus epidermidis ATCC 12228 (BioModels MODEL2012220002), a genome-scale metabolic model of Staphylococcus epidermidis ATCC 12228: 6 reactions and 5 genes.

1. 2-C-methyl-D-erythritol 4-phosphate cytidylyltransferase, EC 2.7.7.60
   2-C-methyl-D-erythritol 4-phosphate + CTP + H+ → 4-(cytidine 5'-diphospho)-2-C-methyl-D-erythritol + Diphosphate  (cytosol)
   Genes: NP_763874.1

2. L-ribulokinase (L-ribulose), EC 2.7.1.16
   ATP + L-Ribulose → ADP + H+ + L-Ribulose 5-phosphate  (cytosol)
   Genes: NP_765469.1

3. Ribulose 5-phosphate 3-epimerase, EC 5.1.3.1
   D-Ribulose 5-phosphate ⇌ D-Xylulose 5-phosphate  (cytosol)
   Genes: NP_764452.1

4. Xylulokinase, EC 2.7.1.17
   ATP + D-Xylulose → ADP + H+ + D-Xylulose 5-phosphate  (cytosol)
   Genes: NP_765640.1

5. L-idonate 5-dehydrogenase, EC 1.1.1.264, 1.1.1.366
   L-Idonate + Nicotinamide adenine dinucleotide → 5-Dehydro-D-gluconate + H+ + Nicotinamide adenine dinucleotide - reduced  (cytosol)
   Genes: NP_763875.1

6. L-indonate 5-dehydrogenase (NADP), EC 1.1.1.264
   5-Dehydro-D-gluconate + H+ + Nicotinamide adenine dinucleotide phosphate - reduced → L-Idonate + Nicotinamide adenine dinucleotide phosphate  (cytosol)
   Genes: NP_763875.1

Genes: NP_763875.1, NP_763874.1, NP_765469.1, NP_764452.1, NP_765640.1

Subsystem: sep00040